Schematic models for regulating meiotic cross-over (CO) by post-translational modification in plants
The regulatory mechanisms controlling meiotic cross-over patterning in plants. Wanyue Xu, et al. Biochem Soc Trans. 2025 Oct;NA(NA). PMC12599234, F2

(A) A simplified model of meiotic recombination. It starts from the formation of the programmed double-strand breaks (DSBs). DSB ends are resected to yield 3’ overhangs of single-strand DNA (ssDNA) tails. RPA1a binds to 3’ssDNA to protect them from degradation. The subsequent replacement of RPA1a by RecA-related recombinases including DMC1 facilitates the invasion of the ssDNA into homologous non-sister chromatids to form a recombination intermediate called D-loop. Intermediates are resolved as ZMM protein-dependent interference sensitive (Type I) COs, MUS81 and FANCD2-dependent interference insensitive (Type II) COs, and non-cross-overs (NCOs) which are produced by synthesis-dependent strand annealing (SDSA) pathway. (B) A working model for HEI10’s phase separation and RPA1a proteolysis determining meiotic type I CO formation. Upper: Hundreds of HEI10 foci (magenta circle) localize along chromosome during zygotene and condense as larger foci at CO sites in pachytene and diakinesis. Bottom: HEI10 undergo liquid-liquid phase separation (LLPS) within the droplet during meiotic prophase I. In addition, HEI10 interacts with RPA1a to facilitate its ubiquitination and proteasomal degradation. (C) HCR1/PPX1 acts with PP4R2 and PP4R3 in PP4 protein phosphatase complex that might be responsible for dephosphorylation of HEI10 and other type I CO factors to antagonize type I CO formation, with alternative role in repressing type II CO. (D) A working model for HCR3/J3 and HSC70 involved in limiting COs by mediating the ubiquitination and SUMOylation of HEI10, thus promoting its proteasomal degradation. (E) A working model for ubiquitination of DMC1 by the SCFRMF1/2 complex during meiotic recombination. RMF1/2 interact with DMC1 and SCFRMF1/2 facilitates the ubiquitination of DMC1 for degradation by the 26S proteasome

Automatic matches of the figure's words to Homo sapiens gene names (unchecked): MUS81, FANCD2, DMC1
